BioModels BIOMD0000000137: Sedaghat2002_InsulinSignalling_noFeedback

Organism: Homo sapiens
Publication: PMID 12376338
Annotated as: KEGG hsa04910, GO:0008286

Model reproduces the various plots in Figure 6 and 7 of the paper. It was successfully tested on MathSBML.

Compartments: CellSurface (size 1) GO:0009986; Intracellular (size 1) GO:0005622

Species
- Insulin [CellSurface]: symbol x1; initial 1e+08; UniProt P01308 INS
- Unbound Insulin Receptor [CellSurface]: symbol x2; initial 900; UniProt P06213 INSR
- Unphosphorylated once bound receptor [CellSurface]: symbol x3; initial 0; UniProt P06213 INSR
- Phosphorylated once bound receptor [CellSurface]: symbol x5; initial 0; UniProt P06213 INSR
- Phosphorylated twice bound receptor [CellSurface]: symbol x4; initial 0; UniProt P06213 INSR
- Unbound unphosphorylated intracellular receptor [Intracellular]: symbol x6; initial 100; UniProt P06213 INSR
- Phosphorylated twice bound intracellular receptor [Intracellular]: symbol x7; initial 0; UniProt P06213 INSR
- Phosphorylated once bound intracellular receptor [Intracellular]: symbol x8; initial 0; UniProt P06213 INSR
- Unphosphorylated IRS1 [Intracellular]: symbol x9; initial 1000; UniProt P35568 IRS1
- Phosphorylated IRS1 [Intracellular]: symbol x10; initial 0; UniProt P35568 IRS1
- PI3 Kinase [Intracellular]: symbol x11; initial 100; UniProt Q8WYR1 PIK3R5
- IRS1- PI3 Kinase Complex [Intracellular]: symbol x12; initial 0; UniProt P35568 IRS1; UniProt Q8WYR1 PIK3R5
- PI3,4,5P3 [Intracellular]: symbol x13; initial 0.31; CHEBI:16618; KEGG C05981
- PI4,5P2 [Intracellular]: symbol x14; initial 99.4; CHEBI:18348; KEGG C04637
- PI3,4P2 [Intracellular]: symbol x15; initial 0.29; CHEBI:16152; KEGG C11554
- Unactivated Akt [Intracellular]: symbol x16; initial 100; UniProt Q9Y243 AKT3
- Activated Akt [Intracellular]: symbol x17; initial 0; UniProt Q9Y243 AKT3
- Unactivated PKC [Intracellular]: symbol x18; initial 100; UniProt P41743 PRKCI
- Activated PKC [Intracellular]: symbol x19; initial 0; UniProt P41743 PRKCI
- Intracellular GLUT4 [Intracellular]: symbol x20; initial 96; UniProt P14672 SLC2A4
- Cell surface GLUT4 [CellSurface]: symbol x21; initial 4; UniProt P14672 SLC2A4

Reactions
1. Insulin binding: Unbound Insulin Receptor [CellSurface] <=> Unphosphorylated once bound receptor [CellSurface]
   modifier: Insulin [CellSurface] (raises the rate)
   rate = CellSurface * (k1 * x1 * x2 - kminus1 * x3)
   GO:0043559
2. Receptor Autophosphorylation: Unphosphorylated once bound receptor [CellSurface] => Phosphorylated once bound receptor [CellSurface]
   rate = CellSurface * k3 * x3
   GO:0046777
3. Insulin Binding: Phosphorylated once bound receptor [CellSurface] <=> Phosphorylated twice bound receptor [CellSurface]
   modifier: Insulin [CellSurface] (raises the rate)
   rate = CellSurface * k2 * x1 * x5 - kminus2 * x4
   GO:0043559
4. Receptor dephosphorylation: Phosphorylated once bound receptor [CellSurface] => Unbound Insulin Receptor [CellSurface]
   rate = CellSurface * kminus3 * PTP * x5
   GO:0006470
5. Receptor endocytosis: Unbound Insulin Receptor [CellSurface] <=> Unbound unphosphorylated intracellular receptor [Intracellular]
   rate = CellSurface * (k4 * x2 - kminus4 * x6)
   GO:0031623
6. Receptor transport: Phosphorylated twice bound receptor [CellSurface] <=> Phosphorylated twice bound intracellular receptor [Intracellular]
   rate = CellSurface * (k4prime * x4 - kminus4prime * x7)
   GO:0031623
7. Receptor transport: Phosphorylated once bound receptor [CellSurface] <=> Phosphorylated once bound intracellular receptor [Intracellular]
   rate = CellSurface * (k4prime * x5 - kminus4prime * x8)
   GO:0031623
8. Receptor synthesis: (nothing) => Unbound unphosphorylated intracellular receptor [Intracellular]
   rate = Intracellular * k5
   GO:0032800
9. Receptor degradation: Unbound unphosphorylated intracellular receptor [Intracellular] => (nothing)
   rate = Intracellular * kminus5 * x6
   GO:0032801
10. Intracellular receptor dephosphorylation: Phosphorylated twice bound intracellular receptor [Intracellular] => Unbound unphosphorylated intracellular receptor [Intracellular]
   rate = Intracellular * k6 * PTP * x7
11. Intracellular receptor dephosphorylation: Phosphorylated once bound intracellular receptor [Intracellular] => Unbound unphosphorylated intracellular receptor [Intracellular]
   rate = Intracellular * k6 * PTP * x8
12. IRS1 activation: Unphosphorylated IRS1 [Intracellular] <=> Phosphorylated IRS1 [Intracellular]
   modifiers: Phosphorylated twice bound receptor [CellSurface] (raises the rate), Phosphorylated once bound receptor [CellSurface] (raises the rate)
   rate = Intracellular * (k7 * x9 * (x4 + x5) / IRp - kminus7 * PTP * x10)
   EC 2.7.10.1, GO:0004716
13. IRS1-PI3K complex formation: PI3 Kinase [Intracellular] + Phosphorylated IRS1 [Intracellular] <=> IRS1- PI3 Kinase Complex [Intracellular]
   rate = Intracellular * (k8 * x10 * x11 - kminus8 * x12)
   GO:0043548, GO:0005515
14. PI 3,4,5 P3 generation: PI4,5P2 [Intracellular] <=> PI3,4,5P3 [Intracellular]
   rate = Intracellular * (k9 * x14 - kminus9 * PTEN * x13)
   EC 3.1.3.67, EC 2.7.1.153, KEGG R04545, GO:0016314
15. PI 3,4,5P3 generation: PI3,4P2 [Intracellular] <=> PI3,4,5P3 [Intracellular]
   rate = Intracellular * (k10 * x15 - kminus10 * SHIP * x13)
   GO:0006661
16. Akt activation: Unactivated Akt [Intracellular] <=> Activated Akt [Intracellular]
   rate = Intracellular * (k11 * x16 - kminus11 * x17)
   GO:0006468
17. PKC activation: Unactivated PKC [Intracellular] <=> Activated PKC [Intracellular]
   rate = Intracellular * (k12 * x18 - kminus12 * x19)
   GO:0007205
18. GLUT4 synthesis: (nothing) => Intracellular GLUT4 [Intracellular]
   rate = Intracellular * k14
   GO:0006417
19. GLUT4 degradation: Intracellular GLUT4 [Intracellular] => (nothing)
   rate = Intracellular * kminus14 * x20
   GO:0044257
20. GLUT4 translocation: Intracellular GLUT4 [Intracellular] <=> Cell surface GLUT4 [CellSurface]
   rate = Intracellular * ((k13 + k13prime) * x20 - kminus13 * x21)
   GO:0006886

Rules and equations
- k9 = (k9_stimulated + k9_basal) * x12 / PI3K + k9_basal
- k11 = 0.1 * kminus11 * (x13 - 0.31) / (3.1 - 0.31)
- k12 = 0.1 * kminus12 * (x13 - 0.31) / (3.1 - 0.31)
- Effect = (0.2 * x17 + 0.8 * x19) / APequil
- k13prime = (40 / 60 - 4 / 96) * kminus13 * Effect
- x4x5 = x4 + x5

Parameters
k1 = 6e-08; kminus1 = 0.2; k2 = 6e-08; kminus2 = 20; k3 = 2500; kminus3 = 0.2; k4 = 0.000333333; kminus4 = 0.003; k4prime = 0.0021; kminus4prime = 0.00021; k5 = 0; kminus5 = 1.67e-18
k6 = 0.461; k7 = 4.16; kminus7 = 1.396; k8 = 0.000706; kminus8 = 10; k9_stimulated = 1.39; k9_basal = 0.13145; kminus9 = 42.15; k10 = 2.961; kminus10 = 2.77; kminus11 = 6.9315; kminus12 = 6.9315
k13 = 0.00696; kminus13 = 0.167; k14 = 0.11088; kminus14 = 0.001155; IRp = 897; SHIP = 1; PTEN = 1; PTP = 1; APequil = 9.09091; PI3K = 5

Events
- event_0000001: when time >= 15, set x1 = 0
- event_0000002: when x6 + x7 + x8 > 100, set k5 = 0.0167
- event_0000003: when x6 + x7 + x8 <= 100, set k5 = 0.1002